Curated chemical-gene interactions, Comparative Toxicogenomics Database
Organism: Mus musculus

Interactions in context:
- CCKBR protein affects the susceptibility to the compound (PMID 11880531)
- HNF4A protein results in increased secretion of the compound (PMID 27160211)
- SLCO1A4 protein affects the transport of the compound (PMID 19833843)

Effects on cell and tissue processes:
- the compound results in decreased blastocyst formation, in Spermatozoa (PMID 32145291)
- naltrindole inhibits the reaction [the compound results in decreased blastocyst formation], in Spermatozoa (PMID 32145291)
- the compound results in decreased cytogamy, in Spermatozoa (PMID 32145291)
- [[the compound results in decreased sperm capacitation] which results in decreased fertilization] which results in decreased cytogamy, in Spermatozoa (PMID 32145291)
- the compound results in decreased fertilization, in Spermatozoa (PMID 32145291)
- [the compound results in decreased sperm capacitation] which results in decreased fertilization, in Spermatozoa (PMID 32145291)
- the compound affects smooth muscle contraction, in Vas Deferens (PMID 24345467)
- the compound results in decreased sperm capacitation, in Spermatozoa (PMID 32145291)

Compound: Enkephalin, D-Penicillamine (2,5)- (MeSH D020881)
